# C1y-C2x:O1a-*:C1x+C1y-C1x+C2y; C1y-C2y:*-*:C1y+C1y+C5a-C1y+C2x+C5a
KEGG reaction class RC02011 (atom-type changes at the reaction centre, the different atoms and the matched atoms)

Substrate-product pairs
6-Hydroxycyclohex-1-ene-1-carbonyl-CoA / 2,6-Dihydroxycyclohexane-1-carbonyl-CoA

Reactions
6-Hydroxycyclohex-1-ene-1-carbonyl-CoA + H2O <=> 2,6-Dihydroxycyclohexane-1-carbonyl-CoA (R05602)
